Integration of UPR and NFKB signaling at chromatin
Exploring the pathogenesis of MAFLD from an immunological perspective: from the perspective of the cGAS/STING/NF-κB signaling pathway. Ruiyuan Tian, et al. Front Immunol. 2025;16(NA). PMC12515839, F3

Integration of UPR and NF-κB signaling at chromatin. UPR and NF-κB pathways converge within the nucleus through ten major transcription factors. The combinatorial occupancy of numerous genomic regions (enhancers and promoters) coordinates the transcriptional activation or repression of hundreds of genes that collectively determine the balance between metabolic and inflammatory phenotypes and the extent of apoptosis and autophagy or repair of cell damage and survival

Text mining of the figure suggests these Homo sapiens genes: ATF4, ATF3, XBP1, RELB
